References for The Geobacter Nanowire Electron Transfer (G-NET) Family (TC 5.B.3)
============================================================

Burton, J.A.J., M.J. Edwards, D.J. Richardson, and T.A. Clarke. (2025). Electron Transport Across Bacterial Cell Envelopes. Annu. Rev. Biochem. 94: 89-109.
Cologgi, D.L., S. Lampa-Pastirk, A.M. Speers, S.D. Kelly, and G. Reguera. (2011). Extracellular reduction of uranium via Geobacter conductive pili as a protective cellular mechanism. Proc. Natl. Acad. Sci. USA 108: 15248-15252.
El-Naggar, M.Y., Y.A. Gorby, W. Xia, and K.H. Nealson. (2008). The molecular density of states in bacterial nanowires. Biophys. J. 95: L10-12.
Gorby, Y.A., S. Yanina, J.S. McLean, K.M. Rosso, D. Moyles, A. Dohnalkova, T.J. Beveridge, I.S. Chang, B.H. Kim, K.S. Kim, D.E. Culley, S.B. Reed, M.F. Romine, D.A. Saffarini, E.A. Hill, L. Shi, D.A. Elias, D.W. Kennedy, G. Pinchuk, K. Watanabe, S. Ishii, B. Logan, K.H. Nealson, and J.K. Fredrickson. (2006). Electrically conductive bacterial nanowires produced by Shewanella oneidensis strain MR-1 and other microorganisms. Proc. Natl. Acad. Sci. USA 103: 11358-11363.
Jones, S. (2006). Microbial physiology: new electricigens get wired. Nature Rev. Microbiol. 4: 642.
Londer, Y.Y., P.R. Pokkuluri, V. Orshonsky, L. Orshonsky, and M. Schiffer. (2006). Heterologous expression of dodecaheme “nanowires” cytochromes c from Geobacter sulfurreducens. Protein Expr. Purif. 47: 241-248.
Lovley, D.R. (2006). Bug juice: harvesting electricity with microorganisms. Nature Rev. Microbiol. 4: 497-508.
Reguera, G., K.D. McCarthy, T. Mehta, J.S. Nicoll, M.T. Tuominen, and D.R. Lovley. (2005). Extracellular electron transfer via microbial nanowires. Nature 435: 1098-1101.
Reguera, G., K.P. Nevin, J.S. Nicoll, S.F. Covalla, T.L. Woodard, and D.R. Lovley. (2006). Biofilm and nanowire production leads to increased current in Geobacter sulfurreducens fuel cells. Appl. Environ. Microbiol. 72: 7345-7348.